cnr2 involved in methionine biosynthetic process
GO-CAM causal activity model. Organism: Danio rerio.

Annotated activities:
- cnr2 acts causally upstream of or within hematopoietic stem cell differentiation [mutant phenotype: PMID 25931248]
- cnr2 acts causally upstream of or within hematopoietic stem cell migration to bone marrow [direct assay: PMID 25931248]
- cnr2 acts causally upstream of or within hematopoietic stem cell migration [direct assay: PMID 25931248]
- cnr2 acts causally upstream of or within liver development [genetic interaction: PMID 26884397]
- cnr2 acts causally upstream of or within L-methionine biosynthetic process [mutant phenotype: PMID 26884397]
- cnr2 acts causally upstream of or within hemopoiesis [direct assay: PMID 25931248]